Pathway figure: Computational repositioning of dimethyl fumarate for treating alcoholic liver disease
Paper: Computational repositioning of dimethyl fumarate for treating alcoholic liver disease. Ye Zhang, et al. Cell Death Dis. 2020 Aug;11(8):641. PMC7434920, F6

Caption: Shown is a working model depicting how fumarates protect liver cells from ROS damage by activating the NRF2 antioxidant pathway and inhibiting ROS-induced lipid peroxidation and ferroptosis. Fumarates increase the activity of NRF2, and upregulate the protein levels of NRF2, GCLC, HO1, and GPX4, thereby leading to a decreased ROS level, cell lipid peroxidation, and ferroptosis.
